diftalone
Cavia porcellus, Comparative Toxicogenomics Database, MeSH C100108

Interactions in context:
- diftalone inhibits the reaction [Zymosan results in increased secretion of GUSB protein] (PMID 712644)
